Organism: Homo sapiens

Steps (the source gives no order; links and order are inferred where one step's product is used by another):

1.
Inputs: EGR1
Outputs: EGR1 {active}
Catalyst: Halofuginone
PMID: 16508789
Followed by: step 2

2. Gene expression
Product: PRL-1 (PTP4A1)
Activators (+): EGR1 {active}
Followed by: step 5, step 3, step 4, step 6, step 7, step 8, step 9, step 10, mitosis

3.
Inputs: RHOA
Outputs: RHOA {active}
Catalyst: PRL-1 (PTP4A1)
PMID: 16540666
Followed by: step 14

4.
Inputs: RhoC
Outputs: RhoC {active}
Catalyst: PRL-1 (PTP4A1)
Followed by: step 12

5. Complex assembly
Inputs: PRL-1 (PTP4A1) + alpha Tubulin (TUBA1B)
Outputs: PRL-1/alpha Tubulin
Where:
  PRL-1/alpha Tubulin = complex of PRL-1 (PTP4A1), alpha Tubulin (TUBA1B)

6.
Inputs: Rac1
Outputs: Rac1 {inactive}
Catalyst: PRL-1 (PTP4A1)

7.
Inputs: PRL-1 (PTP4A1)
Outputs: PRL-1 (PTP4A1) {O4'-phospho-L-tyrosine}
Catalyst: Src {active, O4'-phospho-L-tyrosine at 419}
PMID: 8196618

8.
Inputs: cyclin A (CCNA2)
Outputs: cyclin A (CCNA2) {active}
Catalyst: PRL-1 (PTP4A1)
PMID: 14643450

9.
Inputs: p21CIP1 (CDKN1A)
Outputs: p21CIP1 (CDKN1A) {inactive}
Catalyst: PRL-1 (PTP4A1)

10. Complex assembly
Inputs: PRL-1 (PTP4A1) + ATF-5 (ATF5) {active, O4'-phospho-L-tyrosine}
Outputs: PRL-1/ATF-5
Where:
  PRL-1/ATF-5 = complex of PRL-1 (PTP4A1), ATF-5 (ATF5) {inactive}
PMID: 11278933

11.
Inputs: RhoC
Outputs: RhoC {active}
Catalyst: PRL-3 (PTP4A3)
Followed by: step 12

12.
Inputs: ROCK1
Outputs: ROCK1 {active}
Catalyst: RhoC {active}
Followed by: cell motility

13.
Inputs: RHOA
Outputs: RHOA {active}
Catalyst: PRL-3 (PTP4A3)
Followed by: step 14

14.
Inputs: ROCK1
Outputs: ROCK1 {active}
Catalyst: RHOA {active}
Followed by: cell motility

15.
Inputs: Rac1
Outputs: Rac1 {inactive}
Catalyst: PRL-3 (PTP4A3)

16. Transport
Inputs: Ca2+ [intracellular]
Outputs: Ca2+ [extracellular region]
Catalyst: Angiotensin II (AGT)
Negative regulators: PRL-3 (PTP4A3)
PMID: 11355880

17.
Inputs: Erk1-2
Outputs: Erk1-2-active (MAPK3) {active}
Catalyst: PRL-3 (PTP4A3)
Where:
  Erk1-2 = any of Erk1 (MAPK3), Erk2 (MAPK1)
  Erk1-2-active (MAPK3) {active} = any of Erk1 (MAPK3) {active, O-phospho-L-threonine at 201, O4'-phospho-L-tyrosine at 203}, Erk2 (MAPK1) {active, O-phospho-L-threonine at 182, O4'-phospho-L-tyrosine at 184}

18.
Inputs: p130 CAS (BCAR1)
Outputs: p130 CAS (BCAR1) {active, O4'-phospho-L-tyrosine at 327}
Negative regulators: PRL-3 (PTP4A3)
PMID: 11355880

19.
Inputs: Rab GGTase beta/Rab GGTase alpha {active} + PRL-2 (PTP4A2) {S-farnesyl-L-cysteine at 164}
Outputs: PRL-2 /Rab GGTase beta {inactive} + Rab GGTase alpha (RABGGTA)
Where:
  Rab GGTase beta/Rab GGTase alpha {active} = complex of Rab GGTase beta (RABGGTB), Rab GGTase alpha (RABGGTA)
  PRL-2 /Rab GGTase beta {inactive} = complex of PRL-2 (PTP4A2), Rab GGTase beta (RABGGTB)
PMID: 11447212

20.
Inputs: CDK2/Cyclin E1 {active}
Outputs: CDK2/Cyclin E1 {inactive}
Catalyst: p21CIP1 (CDKN1A) {active}
Where:
  CDK2/Cyclin E1 {active} = complex of Cyclin E1 (CCNE1), CDK2
  CDK2/Cyclin E1 {inactive} = complex of Cyclin E1 (CCNE1), CDK2

21. Complex assembly
Inputs: PRL-3 (PTP4A3) + alpha Tubulin (TUBA1B)
Outputs: PRL-3/alpha Tubulin
Where:
  PRL-3/alpha Tubulin = complex of PRL-3 (PTP4A3), alpha Tubulin (TUBA1B)
PMID: 12235145

22.
Inputs: p21CIP1 (CDKN1A) {active}
Outputs: p21CIP1 (CDKN1A) {inactive}
Catalyst: PRL-2 (PTP4A2) {S-farnesyl-L-cysteine at 164}

23. Complex assembly
Inputs: PRL-3 (PTP4A3) + alpha1 Integrin (ITGA1)
Outputs: PRL-3/alpha1 Integrin
Where:
  PRL-3/alpha1 Integrin = complex of PRL-3 (PTP4A3), alpha1 Integrin (ITGA1)
PMID: 16472776

24.
Inputs: beta1 integrin (ITGB1) {O4'-phospho-L-tyrosine at 783}
Outputs: beta1 integrin (ITGB1)
Catalyst: PRL-3 (PTP4A3)

Genes (23): AGT, ATF5, BCAR1, CCNA2, CCNE1, CDK2, CDKN1A, EGR1, ITGA1, ITGB1, MAPK1, MAPK3, PTP4A1, PTP4A2, PTP4A3, RABGGTA, RABGGTB, RAC1, RHOA, RHOC, ROCK1, SRC, TUBA1B

These steps make up the pathway: Signaling events mediated by PRL
NCI-Nature Pathway Interaction Database prlsignalingeventspathway

Outcomes:
- cell motility: activators (+): ROCK1 {active}
- mitosis: activators (+): PRL-1 (PTP4A1)